One subsystem of Curated model of A. baumannii AB0057 (BioModels MODEL2406250011), a genome-scale metabolic model of Acinetobacter baumannii AB0057: 7 reactions and 9 genes.

1. D Fructose 1 phosphate D glyceraldehyde 3 phosphate lyase, EC 4.1.2.13
   D-Fructose 1-phosphate ⇌ Dihydroxyacetone phosphate + D-Glyceraldehyde  (cytoplasm)
   Genes: g.1744.peg.306

2. Triokinase, EC 2.7.1.28
   ATP + D-Glyceraldehyde → ADP + Glyceraldehyde 3-phosphate + H+  (cytoplasm)
   Genes: g.1744.peg.2179 or g.1744.peg.2797

3. Fucokinase, EC 2.7.1.52
   ATP + L-fucose → ADP + L-Fucose 1-phosphate + H+  (cytoplasm)
   Genes: g.1744.peg.1494

4. Mannitol-1-phosphate 5-dehydrogenase, EC 1.1.1.17
   D-Mannitol 1-phosphate + NAD+ ⇌ D-Fructose 6-phosphate + H+ + NADH  (cytoplasm)
   Genes: g.1744.peg.777 or g.1744.peg.777

5. Mannose-6-phosphate isomerase, EC 5.3.1.8
   D-Mannose 6-phosphate ⇌ D-Fructose 6-phosphate  (cytoplasm)
   Genes: g.1744.peg.394

6. Phosphomannomutase, EC 5.4.2.8
   D-Mannose 1-phosphate ⇌ D-Mannose 6-phosphate  (cytoplasm)
   Genes: g.1744.peg.983 or g.1744.peg.3305

7. Xylose isomerase, EC 5.3.1.5
   D-glucose ⇌ D-Fructose  (cytoplasm)
   Genes: g.1744.peg.210

Subsystem: Fructose and mannose metabolism